1-(4-Hydroxyphenyl)-1-decene-3,5-dione (cpd17841) in ModelSEED biochemistry

formula C16H20O3, charge 0; SMILES CCCCC/C(O)=C/C(=O)/C=C/c1ccc(O)cc1; InChIKey BWAVVEBSGHWPHL-QUHNVXOFSA-N

Synonyms: 4-coumaroylhexanoylmethane; p-coumaroylhexanoylmethane

KEGG C17744; MetaCyc CPD-13647

Formed in:
- H2O + H+ + Malonyl-CoA + 4-Coumaroyl-CoA + Hexanoyl-CoA <=> 3 CoA + 2 CO2 + 1-(4-Hydroxyphenyl)-1-decene-3,5-dione (rxn15792)
- H2O + 4-Coumaroyl-CoA + 3-Oxooctanoyl-CoA <=> 2 CoA + CO2 + 1-(4-Hydroxyphenyl)-1-decene-3,5-dione (rxn23094, EC 2.3.1.-)
Consumed in:
- 4 H+ + 1-(4-Hydroxyphenyl)-1-decene-3,5-dione <=> 5-Hydroxy-1-(4-hydroxyphenyl)-3-decanone (rxn15794)
- 1-(4-Hydroxyphenyl)-1-decene-3,5-dione => 1-(3,4-Dihydroxyphenyl)-1-decene-3,5-dione (rxn15797)